DMAC1: pathway-derived functional interactions
Reactome functional interaction network. Organism: Homo sapiens.

DMAC1 acts on [activation] ACAD9, COA1, ECSIT, MT-ND1, MT-ND2, MT-ND3, MT-ND4, MT-ND5, MT-ND6, NDUFA1, NDUFA10, NDUFA11, NDUFA13, NDUFA2, NDUFA3, NDUFA5, NDUFA6, NDUFA7, NDUFA8, NDUFA9, NDUFAB1, NDUFAF1, NDUFAF3, NDUFAF4, NDUFAF5, NDUFAF6, NDUFAF7, NDUFB1, NDUFB10, NDUFB11, NDUFB2, NDUFB3, NDUFB4, NDUFB5, NDUFB6, NDUFB7, NDUFB8, NDUFB9, NDUFC1, NDUFC2, NDUFS2, NDUFS3, NDUFS7, NDUFS8, TIMMDC1, TMEM126B, TMEM186.
DMAC1 is functionally linked, without direction, to [same reaction] DMAC2.